Cyct (MGI:MGI:88579)
GO-CAM causal activity model. Organism: Mus musculus.

Annotated activities:
- Cyct has heme binding [direct assay: PMID 16757556]
- Cyct acts causally upstream of or within positive regulation of intrinsic apoptotic signaling pathway [direct assay: PMID 16757556]
- Cyct acts causally upstream of or within hydrogen peroxide metabolic process [direct assay: PMID 16757556]
Other statements:
- Cyct (located in mitochondrion) [high throughput direct assay: PMID 18614015]